Importin subunit alpha-3 (gene KPNA3, UniProt O00505, HMDBP08458, locus 13q14.3); also called Importin alpha Q2, Karyopherin subunit alpha-3, Qip2, SRP1-gamma

Organism: Homo sapiens
Location: Nucleus; Cytoplasm
General function: Involved in binding
Specific function: Functions in nuclear protein import as an adapter protein for nuclear receptor KPNB1. Binds specifically and directly to substrates containing either a simple or bipartite NLS motif. Docking of the importin/substrate complex to the nuclear pore complex (NPC) is mediated by KPNB1 through binding to nucleoporin FxFG repeats and the complex is subsequently translocated through the pore by an energy requiring, Ran- dependent mechanism. At the nucleoplasmic side of the NPC, Ran binds to importin-beta and the three components separate and importin-alpha and -beta are re-exported from the nucleus to the cytoplasm where GTP hydrolysis releases Ran from importin. The directionality of nuclear import is thought to be conferred by an asymmetric distribution of the GTP- and GDP-bound forms of Ran between the cytoplasm and nucleus. In vitro, mediates the nuclear import of human cytomegalovirus UL84 by recognizing a non- classical NLS. Recognizes NLSs of influenza A virus nucleoprotein probably through ARM repeats 7-9
Domains: Arm (PF00514), IBB (PF01749)

Associated metabolites:
Guanosine triphosphate

Gene Ontology:
Component: cell part; nuclear pore; nuclear part; intracellular organelle part; organelle part; nucleus; intracellular membrane-bounded organelle; membrane-bounded organelle; organelle; cytoplasm; intracellular part
Function: transporter activity; substrate-specific transporter activity; protein transporter activity; binding
Process: establishment of localization; transport; protein transport; intracellular protein transport; protein targeting; protein import into nucleus

References:
PMID 15489334, PMID 18669648, PMID 19690332, PMID 17081983, PMID 19413330, PMID 18318008, PMID 9154134, PMID 9395085, PMID 9435235, PMID 12740372